Organism: Homo sapiens
Source: PanglaoDB, cell type

Members (29):
- CCN2, COL1A1, COL1A2, COL3A1, COL4A1, COL6A1, COL6A2, COL6A3, CYGB, DYNLT1, FN1, GEM, INHBA, KRT10, MGP, MMP11, MMP14, NDUFA4L2, PDGFRA, PDGFRB, RGS5, SFRP2, SPARC, SPON2, TGFB1, THY1, TIMP1, TIMP3, TNFAIP6

Category: Pancreatic stellate cells